cytokinins degradation

Organisms with evidence: Zea mays, Arabidopsis thaliana, Zea mays
Source: PlantCyc 17.0

Identifier: PWY-2841
Pathway class: Cytokinin Degradation; Metabolic Clusters
Expected taxonomic range: Viridiplantae
References: PMID 11154345, 12721786

Summary:
Cytokinins, which are N6-substituted purine derivatives, are a class of plant hormones that plays important physiological roles in plants, from promotion of cell division, to release of lateral buds from apical dominance or delay of senescence. Cytokinin homeostasis is regulated by the rate of biosynthesis, import, conjugation (mainly in the form of glycosides) and degradation. Cytokinins are irreversibly degraded by cytokinin oxidases which catalyse cleavage of the N6-isopentenyl-side chain resulting in formation of adenine-type compounds. Cytokinins isopentenyladenine, zeatins and their ribosides are cleaved in a single enzymatic step by oxidative side chain cleavage. This activity has been recorded in many plants and is thought to plant a key role in controlling cytokinin levels in plants.

Reactions in order:
1. trans-zeatin riboside + H2O + FAD + H+ => adenosine + (2E)-4-hydroxy-3-methylbut-2-enal + FADH2 (EC 1.5.99; RXN-4681)
   enzyme: trans-zeatin riboside:FAD oxidoreductase [Zea mays], encoded by cko1 (Zm00001d039520); evidence: PMID 12721786, 11154345, 1154345. Note: The ckx1 gene isolated from Zea mays [PMID 10049708, 10230061]encodes an enzyme (CKX1,CKO1) which removes cytokinins side chains to produce adenine and the corresponding isopentenyl aldehyde, either oxidatively or, more likely, as a dehydrogenase. This protein covalently binds FAD and has absorption spectra characteristic of flavoproteins. The study of the enzyme's substrate specificity showed that isopentenyladenine is the preferred substrate. A number of competitive inhibitor have been described. It was reported that the Zea mays<> CKX1 reacts more effectively in vitro with the electron acceptor oxidized DCPIP than oxygen, raising the question as to which factors (oxygen, redox proteins or other cofactors) ultimately accept the electron in planta.
   enzyme: enzyme [Zea mays], encoded by Zm00001d032046; evidence: PMID 19436049. Note: In contrast to other cytokinin dehydrogeases/oxidases, CKO1/CKX1 and CKO3/CKX3, this protein is not secreted. Substrate preference: cis-zeatin, trans-zeatin, isopentenyladenine 9-glucoside > isopentenyladenine > isopentenyladenine riboside, trans-zeatin riboside > cis-zeatin riboside
   enzyme: cytokinin oxidase [Arabidopsis thaliana], encoded by CKX1 (AT2G41510)
2. cis-zeatin + H2O + FAD + H+ => 3-methyl-4-cis-hydroxy-2-butenal + adenine + FADH2 (EC 1.5.99; RXN-4662)
   enzyme: cis-zeatin:FAD oxidoreductase [Zea mays], encoded by cko1 (Zm00001d039520); evidence: PMID 12721786, 11154345, 1154345. Note: The ckx1 gene isolated from Zea mays [PMID 10049708, 10230061]encodes an enzyme (CKX1,CKO1) which removes cytokinins side chains to produce adenine and the corresponding isopentenyl aldehyde, either oxidatively or, more likely, as a dehydrogenase. This protein covalently binds FAD and has absorption spectra characteristic of flavoproteins. The study of the enzyme's substrate specificity showed that isopentenyladenine is the preferred substrate. A number of competitive inhibitor have been described. It was reported that the Zea mays<> CKX1 reacts more effectively in vitro with the electron acceptor oxidized DCPIP than oxygen, raising the question as to which factors (oxygen, redox proteins or other cofactors) ultimately accept the electron in planta.
   enzyme: enzyme [Zea mays], encoded by Zm00001d032046; evidence: PMID 19436049. Note: In contrast to other cytokinin dehydrogeases/oxidases, CKO1/CKX1 and CKO3/CKX3, this protein is not secreted. Substrate preference: cis-zeatin, trans-zeatin, isopentenyladenine 9-glucoside > isopentenyladenine > isopentenyladenine riboside, trans-zeatin riboside > cis-zeatin riboside
   enzyme: cytokinin oxidase [Arabidopsis thaliana], encoded by CKX1 (AT2G41510)
3. trans-zeatin + H2O + FAD + H+ => adenine + (2E)-4-hydroxy-3-methylbut-2-enal + FADH2 (EC 1.5.99; RXN-4661)
   enzyme: trans-zeatin:FAD oxidoreductase [Zea mays], encoded by cko1 (Zm00001d039520); evidence: PMID 12721786, 11154345, 1154345. Note: The ckx1 gene isolated from Zea mays [PMID 10049708, 10230061]encodes an enzyme (CKX1,CKO1) which removes cytokinins side chains to produce adenine and the corresponding isopentenyl aldehyde, either oxidatively or, more likely, as a dehydrogenase. This protein covalently binds FAD and has absorption spectra characteristic of flavoproteins. The study of the enzyme's substrate specificity showed that isopentenyladenine is the preferred substrate. A number of competitive inhibitor have been described. It was reported that the Zea mays<> CKX1 reacts more effectively in vitro with the electron acceptor oxidized DCPIP than oxygen, raising the question as to which factors (oxygen, redox proteins or other cofactors) ultimately accept the electron in planta.
   enzyme: enzyme [Zea mays], encoded by Zm00001d032046; evidence: PMID 19436049. Note: In contrast to other cytokinin dehydrogeases/oxidases, CKO1/CKX1 and CKO3/CKX3, this protein is not secreted. Substrate preference: cis-zeatin, trans-zeatin, isopentenyladenine 9-glucoside > isopentenyladenine > isopentenyladenine riboside, trans-zeatin riboside > cis-zeatin riboside
4. isopentenyl adenosine + H2O + FAD + H+ => adenosine + 3-methylbut-2-enal + FADH2 (EC 1.5.99; RXN-4641)
   enzyme: enzyme [Zea mays], encoded by Zm00001d011890; evidence: PMID 15475375. Note: The gene has been purified and activity determined, both as an oxidase and a dehydrogenase, using isopentenyl adenine as substrate for the recominant protein secreted by the yeast host.
   enzyme: isopentenyl adenosine:FAD oxidoreductase [Zea mays], encoded by cko1 (Zm00001d039520); evidence: PMID 12721786, 11154345, 1154345. Note: The ckx1 gene isolated from Zea mays [PMID 10049708, 10230061]encodes an enzyme (CKX1,CKO1) which removes cytokinins side chains to produce adenine and the corresponding isopentenyl aldehyde, either oxidatively or, more likely, as a dehydrogenase. This protein covalently binds FAD and has absorption spectra characteristic of flavoproteins. The study of the enzyme's substrate specificity showed that isopentenyladenine is the preferred substrate. A number of competitive inhibitor have been described. It was reported that the Zea mays<> CKX1 reacts more effectively in vitro with the electron acceptor oxidized DCPIP than oxygen, raising the question as to which factors (oxygen, redox proteins or other cofactors) ultimately accept the electron in planta.
   enzyme: enzyme [Zea mays], encoded by Zm00001d032046; evidence: PMID 19436049. Note: In contrast to other cytokinin dehydrogeases/oxidases, CKO1/CKX1 and CKO3/CKX3, this protein is not secreted. Substrate preference: cis-zeatin, trans-zeatin, isopentenyladenine 9-glucoside > isopentenyladenine > isopentenyladenine riboside, trans-zeatin riboside > cis-zeatin riboside
   enzyme: cytokinin oxidase [Arabidopsis thaliana], encoded by CKX1 (AT2G41510)
5. N6-dimethylallyladenine + FAD + H2O + H+ => 3-methylbut-2-enal + adenine + FADH2 (EC 1.5.99; RXN-4621)
   enzyme: isopentenyladenine:FAD oxidoreductase [Zea mays], encoded by cko1 (Zm00001d039520); evidence: PMID 12721786, 11154345, 1154345. Note: The ckx1 gene isolated from Zea mays [PMID 10049708, 10230061]encodes an enzyme (CKX1,CKO1) which removes cytokinins side chains to produce adenine and the corresponding isopentenyl aldehyde, either oxidatively or, more likely, as a dehydrogenase. This protein covalently binds FAD and has absorption spectra characteristic of flavoproteins. The study of the enzyme's substrate specificity showed that isopentenyladenine is the preferred substrate. A number of competitive inhibitor have been described. It was reported that the Zea mays<> CKX1 reacts more effectively in vitro with the electron acceptor oxidized DCPIP than oxygen, raising the question as to which factors (oxygen, redox proteins or other cofactors) ultimately accept the electron in planta.
   enzyme: enzyme [Zea mays], encoded by Zm00001d032046; evidence: PMID 19436049. Note: In contrast to other cytokinin dehydrogeases/oxidases, CKO1/CKX1 and CKO3/CKX3, this protein is not secreted. Substrate preference: cis-zeatin, trans-zeatin, isopentenyladenine 9-glucoside > isopentenyladenine > isopentenyladenine riboside, trans-zeatin riboside > cis-zeatin riboside
   enzyme: cytokinin oxidase [Arabidopsis thaliana], encoded by CKX1 (AT2G41510)

Genes (4): cko1, Zm00001d032046, CKX1, Zm00001d011890
